Organism: Escherichia coli K-12
Assembly: Heterotrimer

Components:
tetra-mu3-sulfido-tetrairon (CHEBI:49883), 1 copy
Mo(=O)-bis(molybdopterin guanine dinucleotide)(4-) (CHEBI:60539), 1 copy
dmsA (Dimethyl sulfoxide reductase DmsA, UniProt P18775), 1 copy
dmsB (Anaerobic dimethyl sulfoxide reductase chain B, UniProt P18776), 1 copy
dmsC (Anaerobic dimethyl sulfoxide reductase chain C, UniProt P18777), 1 copy

EC: 1.8.5.3
Evidence: physical interaction evidence used in manual assertion (ECO:0000353); intact:EBI-11464462

Complex: DmaABC DMSO reductase complex
Complex Portal accession: CPX-320
Also called: DMSOR complex; Dimethylsulfoxide reductase complex

Terminal reductase required for the reduction of dimethyl sulfoxide (DMSO) to dimethyl sulfide (DMS) and that of a broad array of S- and N-oxide compounds during anaerobic growth. Induced in the presence of fumarate. The expression of the enzyme is dependent on molybdenum.

Properties: Trimeric enzyme localised to the cytoplasmic membrane, with two extrinsic subunits (dmsA and dmsB) and one membrane anchor (dmsC).

Gene Ontology: plasma membrane (GO:0005886); quinone binding (GO:0048038); oxidoreductase activity, acting on a sulfur group of donors, quinone or similar compound as acceptor (GO:0016672); dimethyl sulfoxide metabolic process (GO:0018907); dimethyl sulfoxide reductase activity (GO:0009389); anaerobic electron transport chain (GO:0019645); dimethyl sulfoxide reductase complex (GO:0009390)